MNXR195766: R04488

Reaction: 4-Carboxy-2-hydroxymuconate semialdehyde + H2O = 4-Methylene-2-oxoglutarate + H(+) + formate
Mass and charge balanced.
Compounds:
- 4-Carboxy-2-hydroxymuconate semialdehyde (MNXM1368705; seedM:cpd02734), C7H4O6, charge -2, SMILES O=CCC(=CC(=O)C(=O)[O-])C(=O)[O-]
- H2O (WATER; mnx:WATER), H2O, charge 0, SMILES [H]O[H]
- 4-Methylene-2-oxoglutarate (MNXM1369195; seedM:cpd03596), C6H4O5, charge -2, SMILES CC(=CC(=O)C(=O)[O-])C(=O)[O-]
- H(+) (MNXM1; mnx:PROTON), H, charge 1, SMILES [H+]
- formate (MNXM39; chebi:15740), CHO2, charge -1, SMILES [H]C(=O)[O-]
EC numbers: 3.7.1.-

The same reaction in each source database:
- ModelSEED rxn11610 (R04488): H2O + 4-Carboxy-2-hydroxymuconate semialdehyde = Formate + H+ + 4-Methylene-2-oxoglutarate
